ASB18: innate immunity interactions
Curated in InnateDB. Organism: Homo sapiens.

Complex of 7 interactors (physical association). anti tag coimmunoprecipitation, epithelial cell, embryonic kidney cell line, PMID 22174154